Pathway figure: Attenuated cytoplasmic dsRNA sensing in hESCs
Paper: Molecular basis for an attenuated cytoplasmic dsRNA response in human embryonic stem cells. Ling-Ling Chen, et al. Cell Cycle. 2010 Sep 1;9(17):3552-3564. PMC3047619, F9
Text mining of the figure suggests these Homo sapiens genes: IFNB1, RELA, IRF3, IFNA2, IFNW1, IFNA1, IFNA21, REL, NFKB2, IFNK, IFNA17, IFNA7, NFKB1, IFNA8, IFNA10, IFNA16, IFNA5, EIF2AK2, IFNA6, RELB, IFNA13, RNASEL, IFNA4, IFNA14

Caption: Attenuated cytoplasmic dsRNA sensing in hESCs. The major cytoplasmic dsRNA signaling pathways are shown. TLR3 is shown as associated with endosomes, while in some cells it may also appear on the plasma membrane. See text for details. Proteins depicted by green boxes are expressed in hES cells, while those depicted by grey boxes are not. The red “X”s indicate that the signaling pathway for each known dsRNA response system is severely compromised in pluripotent cells.
